Organism: Homo sapiens
Source: UniProt tissue, tissue

Members (27):
1. ASH2L, CCL23, CHST9, CRELD1, EMILIN2, FZD4, GRXCR1, IL27RA, LY6G5C, LY6G6D, MAP3K11, NDST3, NELFA, PCYT1A, PRSS22, RTRAF, SDR16C5, SH2D3A, SLC7A5, SOCS3, TEKT2, TNFRSF11B, TNK1, UNC5C, WNT2, WNT3A, ZNF195

Category: Adult lung